MNXR116727: reaction in the MetaNetX namespace

Reaction: gypenoside XVII + H2O = D-glucose + gypenoside LXXV
Mass and charge balanced.

The same reaction in each source database:
- MetaCyc RXN-11134: gypenoside XVII + H2O => gypenoside LXXV + D-glucopyranose
- ModelSEED rxn47956: H2O + gypenoside XVII = D-Glucose + gypenoside LXXV
